Pathway figure: Some Insights into the Regulation of Cardiac Physiology and Pathology by the Hippo Pathway
Paper: Some Insights into the Regulation of Cardiac Physiology and Pathology by the Hippo Pathway. Daniela Ramaccini, et al. Biomedicines. 2022 Mar;10(3):726. PMC8945338, F2
Possible Homo sapiens genes, matched automatically to the figure's text: MST1, LATS1, LATS2, CTNNB1, SOX2, APP, PITX2, TRG, XPO1, YAP1

Caption: The Hippo pathway in cardiovascular physiology. (a) YAP1 expression is involved in cardiac development: the Wnt/β-catenin pathway synergically works with YAP1 to induce cardio genesis; nuclear YAP1 mediates cell cycle genes (cyclins A2 and B1), prompting cardiomyocyte proliferation; and YAP1 loss inhibits either ErbB or TGF-β-SMAD signaling with consequent improper myocardial development. (b) Hippo signaling controls autophagy and mitophagy: MST1/2 enhance autophagic flux through LC3 phosphorylation at Thr50; in contrast, under pathological conditions, MST1/2 both inhibits autophagy and boosts apoptosis. However, melatonin mediates autophagy activation through inhibiting MST1/2 phosphorylation and enhancing Parkin-dependent mitophagy. NDR1 kinase induces autophagy by YAP1 and Beclin1 translocation into the nucleus through XPO1 phosphorylation and modulates chaperone-assisted selective autophagy. Doxorubicin downregulates YAP1, leading to cardiac damage, which is the cause of activation of both autophagy and mitophagy. (c) Under pathological conditions, such as I/R, MST1/2 kinases are activated, leading to cardiomyocyte apoptosis; cytosolic YAP1 is stabilized by c-Abl phosphorylation at Tyr357, thus enhancing the YAP1-P73 interaction to activate apoptosis. (d) Inhibition of upstream kinases of the Hippo pathway, such as LATS1/2, promotes YAP1 nuclear translocation, thus targeting gene expression for cell proliferation and heart regeneration. YAP1 cardiac regenerative function is enhanced either by PITX2, which cooperatively reduces ROS damage, or by the Argn-Dag1 complex, which pulls apart DCG and improves cardiac function.
